ribitol degradation I

Organisms with evidence: Klebsiella aerogenes, Mycolicibacterium smegmatis, Escherichia coli C, Arabidopsis thaliana, Saccharomyces cerevisiae S288C, Homo sapiens, Escherichia coli B
Source: MetaCyc

Reactions in order:
1. ribitol + NAD+ <=> D-ribulose + NADH + H+ (EC 1.1.1.56; RIBITOL-2-DEHYDROGENASE-RXN)
   enzyme: ribitol dehydrogenase, gene not recorded
   enzyme: ribitol dehydrogenase [Enterobacter aerogenes], encoded by rbtD (P00335); inhibited by L-dithiothreitol (competitive), 2-mercaptoethanol (competitive), p-chloromercuribenzoate, Hg2+, diethyldithiocarbamate, o-phenanthroline
   enzyme: ribitol dehydrogenase [Mycobacterium smegmatis], encoded by eltD (MSMEG_3265)
   enzyme: ribitol dehydrogenase [Escherichia coli], encoded by rtlA
   enzyme: ribitol dehydrogenase [Arabidopsis thaliana], encoded by SDH; located in cytosol
2. D-ribulose + ATP => H+ + ADP + D-ribulose 5-phosphate (EC 2.7.1.47; D-RIBULOKIN-RXN)
   enzyme: D-ribulokinase, gene not recorded (protein DarK); cofactors: Mg2+
   enzyme: D-ribulokinase [Saccharomyces cerevisiae], encoded by YDR109C
   enzyme: D-ribulokinase [Homo sapiens], encoded by FGGY (Q96C11)
   enzyme: D-ribulokinase, gene not recorded (protein D-ribulokinase subunit)
   enzyme: D-ribulokinase [Escherichia coli], encoded by darK, rtlB
   enzyme: D-ribulokinase [Enterobacter aerogenes], encoded by rbtK

Genes (9): rbtD, eltD, rtlA, SDH, YDR109C, FGGY, darK, rtlB, rbtK

Identifier: RIBITOLUTIL-PWY
Pathway class: Ribitol Degradation
Part of: superpathway of pentose and pentitol degradation
Linked pathways: D-ribulose 5-phosphate -> pentose phosphate pathway (non-oxidative branch) I
Expected taxonomic range: Pseudomonadota
Key reactions: ribitol dehydrogenase
